Category: cytoplasmic (part 2 of 2)
Organism: Homo sapiens
Source: LOCATE, cls

Members (6306):
- MTFR1, MTFR1L, MTG2, MTHFD1, MTHFD1L, MTHFD2, MTHFR, MTHFS, MTIF2, MTIF3, MTM1, MTMR1, MTMR10, MTMR12, MTMR14, MTMR2, MTMR3, MTMR4, MTMR6, MTMR7, MTO1, MTOR, MTPAP, MTPN, MTR, MTREX, MTRF1, MTRF1L, MTRR, MTSS1, MTUS1, MTX2, MUC19, MUC4, MUC6, MUSTN1, MUTYH, MVP, MX1, MX2, MXD4, MXI1, MYB, MYBBP1A, MYBL1, MYBL2, MYBPC1, MYBPC2, MYBPC3, MYC
- MYCBP, MYCBPAP, MYCL, MYCN, MYD88, MYEF2, MYH10, MYH11, MYH13, MYH2, MYH6, MYH7, MYH9, MYL1, MYL10, MYL12B, MYL4, MYL6, MYLIP, MYLK, MYO10, MYO15A, MYO16, MYO18A, MYO18B, MYO1A, MYO1B, MYO1C, MYO1D, MYO1E, MYO1F, MYO1G, MYO3A, MYO5A, MYO5B, MYO5C, MYO6, MYO7B, MYO9A, MYO9B, MYOCD, MYOD1, MYOM2, MYPN, MYPOP, MYRIP, MYSM1, MYT1, MYT1L, MYZAP
- MZF1, N4BP2, N4BP3, NAA10, NAA15, NAA20, NAB1, NACA4P, NACC1, NAE1, NAGS, NAIP, NANOG, NANOGNB, NANOGP1, NANOS1, NAP1L1, NAP1L2, NAP1L3, NAP1L4, NAPA, NAPG, NARF, NARS1, NASP, NAT1, NAT10, NAT2, NAT9, NAV1, NAV3, NBEA, NBN, NBPF3, NBR1, NCALD, NCAPD2, NCAPD3, NCAPG, NCAPH, NCBP1, NCDN, NCF1, NCF2, NCF4, NCK2, NCKAP1, NCL, NCOA1, NCOA2
- NCOA3, NCOA5, NCOA6, NCOA7, NCOR1, NCOR2, NCS1, NDC1, NDC80, NDE1, NDEL1, NDRG1, NDRG3, NDUFA10, NDUFA2, NDUFA5, NDUFA6, NDUFA7, NDUFA8, NDUFAB1, NDUFAF1, NDUFAF3, NDUFB10, NDUFB7, NDUFS4, NDUFS5, NDUFS7, NDUFV2, NDUFV3, NEB, NEBL, NECAB3, NECAP2, NECTIN3, NEDD4, NEDD4L, NEDD8, NEDD9, NEFH, NEFL, NEFM, NEIL1, NEIL2, NEK1, NEK11, NEK3, NEK5, NEK6, NEK7, NEK8
- NEK9, NELFA, NELFB, NELFCD, NEMF, NES, NET1, NEURL1, NEURL2, NEUROD4, NEUROD6, NEUROG3, NF2, NFAT5, NFATC1, NFATC2, NFATC3, NFATC4, NFE2, NFE2L3, NFIA, NFIB, NFIC, NFIL3, NFIX, NFKB1, NFKBIA, NFKBIB, NFKBIE, NFKBIZ, NFS1, NFU1, NFX1, NFYA, NFYB, NFYC, NGB, NGDN, NGRN, NHERF2, NHLH1, NHLH2, NHLRC1, NHP2, NHS, NIBAN2, NICN1, NIN, NIP7, NIPBL
- NIPSNAP1, NIPSNAP2, NISCH, NIT2, NKRF, NKTR, NKX2-1, NKX2-2, NKX2-8, NKX3-1, NKX3-2, NKX6-1, NKX6-2, NKX6-3, NLE1, NLK, NLN, NLRC3, NLRC4, NLRP1, NLRP2, NLRP3, NME1, NME2, NME4, NME5, NME8, NMES1, NMNAT1, NMNAT2, NMNAT3, NMRK2, NMT2, NNMT, NNT, NOB1, NOD1, NOL10, NOL12, NOL3, NOL4, NOL6, NOL7, NOL8, NOL9, NOLC1, NONO, NOP10, NOP14, NOP2
- NOP53, NOP56, NOP58, NOP9, NOS1, NOS1AP, NOS2, NOS3, NOSIP, NOSTRIN, NOTCH2, NOVA1, NOXO1, NPAS2, NPAS3, NPAS4, NPAT, NPEPPS, NPEPPSL1, NPHP3, NPM1, NPM2, NPRL2, NPTX1, NPTX2, NQO1, NQO2, NR1D2, NR1H3, NR1I2, NR1I3, NR2C1, NR2C2, NR2C2AP, NR2E3, NR2F1, NR2F6, NR3C1, NR4A1, NR4A2, NR4A3, NR5A2, NR6A1, NRAP, NRAS, NRBF2, NRBP1, NRCAM, NRDC, NREP
- NRF1, NRG1, NRGN, NRIP1, NRIP2, NRK, NRL, NSA2, NSD1, NSD2, NSF, NSFL1C, NSL1, NSMAF, NSMCE1, NSRP1, NSUN2, NT5C1A, NT5C1B, NT5C2, NT5C3A, NT5DC1, NT5M, NTAN1, NTHL1, NTM, NTMT1, NUBP1, NUBP2, NUCB1, NUCKS1, NUDC, NUDCD2, NUDT1, NUDT11, NUDT12, NUDT14, NUDT16L1, NUDT2, NUDT21, NUDT6, NUDT9, NUF2, NUFIP1, NUMA1, NUMB, NUMBL, NUP107, NUP153, NUP155
- NUP160, NUP188, NUP210, NUP35, NUP37, NUP42, NUP43, NUP50, NUP54, NUP58, NUP62, NUP85, NUP88, NUP93, NUP98, NUPR1, NUSAP1, NUTF2, NUTM1, NVL, NXF1, NXF2B, NXF3, NXN, NXPH4, OAS1, OAS2, OAS3, OASL, OAT, OAZ1, OBI1, OCM, OCM2, OCRL, ODAD2, ODAD4, ODF1, ODF2, OGDH, OGFOD2, OGG1, OGT, OIP5, OLA1, OLIG1, OLIG2, ONECUT1, ONECUT2, OPA1
- OPA3, OPHN1, OPLAH, OPTN, ORC1, ORC2, ORC3, ORC4, ORC5, ORC6, OSBP2, OSBPL10, OSBPL1A, OSBPL2, OSBPL3, OSBPL5, OSBPL6, OSBPL7, OSBPL9, OSGIN2, OSR1, OSR2, OSTF1, OTC, OTOA, OTP, OTUD7A, OTUD7B, OTX1, OTX2, OVOL1, OXCT1, OXCT2, OXR1, OXSR1, P2RX4, P3H2, P4HTM, PA2G4, PABIR2, PABPC3, PABPC5, PABPN1, PACS1, PACS2, PACSIN1, PACSIN2, PADI1, PADI2, PAFAH1B1
- PAFAH2, PAGE1, PAGE4, PAICS, PAIP1, PAIP2, PAK1, PAK1IP1, PAK2, PAK3, PAK4, PAK5, PAK6, PALLD, PALM, PALM2AKAP2, PALS1, PALS2, PAM, PAM16, PAN3, PANK1, PANK2, PANK3, PAOX, PAPOLA, PAPOLB, PAPOLG, PAPSS1, PAPSS2, PARD3, PARD3B, PARD6A, PARD6B, PARD6G, PARG, PARK7, PARN, PARP1, PARP2, PARP3, PARP4, PARP6, PARP8, PARVA, PARVB, PARVG, PASD1, PATJ, PATL1
- PATZ1, PAWR, PAX1, PAX2, PAX3, PAX5, PAX6, PAX7, PAX8, PAX9, PAXBP1, PAXIP1, PBK, PBRM1, PBX1, PBX3, PBX4, PC, PCBD1, PCBD2, PCBP1, PCBP2, PCBP3, PCBP4, PCCA, PCCB, PCGF2, PCGF5, PCGF6, PCIF1, PCK1, PCK2, PCLAF, PCM1, PCMT1, PCNA, PCNT, PCNX4, PCP2, PCSK4, PCSK6, PCYT1B, PDAP1, PDC, PDCD11, PDCD2, PDCD5, PDCD6, PDCD6IP, PDCD7
- PDCL, PDCL3, PDE11A, PDE1A, PDE4A, PDE4B, PDE4D, PDE4DIP, PDE5A, PDE6B, PDE6G, PDE7A, PDE7B, PDE8A, PDE8B, PDGFA, PDGFB, PDHA2, PDHB, PDHX, PDIA2, PDIA6, PDK1, PDK3, PDK4, PDLIM2, PDLIM4, PDLIM5, PDLIM7, PDP1, PDP2, PDPK1, PDPR, PDRG1, PDS5A, PDS5B, PDSS2, PDX1, PDXDC1, PDXK, PDZD2, PDZD4, PDZK1, PDZRN4, PEA15, PEBP1, PEG10, PELO, PELP1, PER1
- PER2, PER3, PES1, PEX1, PEX11A, PEX19, PEX26, PEX5, PEX5L, PEX6, PFDN4, PFDN5, PFKFB1, PFKFB2, PFKL, PFN1, PFN2, PGAM1, PGAM2, PGD, PGK1, PGM5, PGPEP1, PGS1, PHACTR1, PHACTR3, PHB1, PHC1, PHC2, PHF1, PHF12, PHF19, PHF2, PHF20, PHF3, PHF5A, PHF6, PHF7, PHF8, PHKA1, PHKG1, PHLDA1, PHLDA2, PHLPP1, PHLPP2, PHOX2A, PHOX2B, PHPT1, PHTF2, PHYH
- PHYHIP, PHYHIPL, PHYKPL, PI4K2A, PI4K2B, PI4KA, PI4KB, PIAS1, PIAS2, PIAS4, PICALM, PICK1, PIDD1, PIGA, PIK3AP1, PIK3C2B, PIK3C2G, PIK3R1, PIK3R2, PIK3R5, PIKFYVE, PIM3, PIN1, PIN4, PINX1, PIP4K2B, PIP5K1A, PIP5K1C, PIPOX, PISD, PITPNA, PITPNB, PITPNC1, PITRM1, PITX1, PITX2, PITX3, PIWIL2, PJA1, PJA2, PKIA, PKIB, PKM, PKN1, PKN2, PKN3, PKNOX1, PKNOX2, PKP1, PKP2
- PKP3, PKP4, PLA2G4B, PLA2G6, PLAA, PLAC8, PLAG1, PLAGL2, PLCB1, PLCB2, PLCB3, PLCD1, PLCD3, PLCD4, PLCE1, PLCG1, PLCG2, PLCL2, PLCZ1, PLD1, PLD2, PLEC, PLEK2, PLEKHA1, PLEKHA2, PLEKHA3, PLEKHA8, PLEKHF2, PLEKHH2, PLEKHN1, PLEKHO1, PLIN2, PLIN3, PLIN5, PLK1, PLK2, PLK3, PLK4, PLPBP, PLRG1, PLSCR3, PLXNB2, PMAIP1, PMF1, PML, PMM1, PMM2, PMP2, PMPCA, PMS1
- PMS2, PMS2CL, PMS2P2, PNKD, PNKP, PNMA1, PNMA2, PNMA3, PNMA8A, PNN, PNO1, PNP, PNPLA3, PNPLA8, PNRC1, POFUT2, POGZ, POLA1, POLB, POLD2, POLD3, POLD4, POLDIP2, POLDIP3, POLE, POLE2, POLE3, POLE4, POLG, POLG2, POLH, POLI, POLK, POLL, POLM, POLN, POLQ, POLR1A, POLR1B, POLR1C, POLR1D, POLR1F, POLR1H, POLR2A, POLR2B, POLR2C, POLR2E, POLR2F, POLR2G, POLR2H
- POLR2J, POLR2J2, POLR2K, POLR2L, POLR2M, POLR3D, POLR3E, POLR3F, POLR3H, POLR3K, POLRMT, POM121, POM121C, POMZP3, POP1, POP4, POP5, POP7, POTEB3, POTEE, POU2F1, POU2F3, POU3F1, POU3F2, POU3F3, POU3F4, POU6F1, POU6F2, PPA1, PPA2, PPAN, PPARA, PPARD, PPARG, PPARGC1A, PPAT, PPFIA1, PPFIA2, PPFIA3, PPFIA4, PPFIBP1, PPHLN1, PPIE, PPIF, PPIH, PPIL1, PPIL2, PPIL3, PPL, PPM1A
- PPM1B, PPM1D, PPM1F, PPM1G, PPM1K, PPP1CA, PPP1CB, PPP1CC, PPP1R10, PPP1R12B, PPP1R13B, PPP1R14B, PPP1R14C, PPP1R16B, PPP1R17, PPP1R3D, PPP1R7, PPP1R8, PPP1R9A, PPP1R9B, PPP2CA, PPP2CB, PPP2R1B, PPP2R2A, PPP2R2B, PPP2R2C, PPP2R2D, PPP2R3A, PPP2R3B, PPP2R3C, PPP2R5A, PPP2R5B, PPP2R5C, PPP2R5D, PPP2R5E, PPP3CA, PPP3CB, PPP4C, PPP4R1, PPP4R2, PPP4R3A, PPP4R3B, PPP5C, PPP6C, PPP6R1, PPP6R3, PQBP1, PRAC1, PRAM1, PRC1
- PRCC, PRCP, PRDM10, PRDM11, PRDM15, PRDM16, PRDM2, PRDM4, PRDM5, PRDM8, PRDM9, PRDX1, PRDX2, PRDX3, PRDX5, PRDX6, PREP, PREX1, PREX2, PRICKLE1, PRICKLE2, PRICKLE3, PRIM1, PRIM2, PRKAA1, PRKAA2, PRKAB2, PRKACA, PRKAR1A, PRKAR1B, PRKAR2A, PRKAR2B, PRKCA, PRKCB, PRKCD, PRKCE, PRKCG, PRKCH, PRKCI, PRKCQ, PRKCSH, PRKCZ, PRKD1, PRKD2, PRKD3, PRKDC, PRKG1, PRKG2, PRKN, PRKRA
- PRKRIP1, PRKX, PRKY, PRM1, PRMT1, PRMT2, PRMT3, PRMT5, PRMT6, PROP1, PROS1, PRP4K, PRPF18, PRPF19, PRPF3, PRPF4, PRPF40A, PRPF6, PRPF8, PRPH, PRPS2, PRPSAP1, PRR13, PRRC2A, PRRC2C, PRRX1, PRTN3, PRUNE2, PSAPL1, PSD4, PSG11, PSIP1, PSMA1, PSMA2, PSMA3, PSMA4, PSMA5, PSMA6, PSMA7, PSMB2, PSMB3, PSMB5, PSMB7, PSMB8, PSMB9, PSMC1, PSMC3IP, PSMC4, PSMC5, PSMC6
- PSMD10, PSMD11, PSMD12, PSMD13, PSMD14, PSMD2, PSMD4, PSMD5, PSMD8, PSMD9, PSME1, PSME2, PSME3, PSME3IP1, PSME4, PSMF1, PSMG1, PSMG2, PSPC1, PSPH, PSRC1, PSTPIP1, PTBP1, PTBP3, PTEN, PTF1A, PTGES2, PTGES3, PTK2, PTK2B, PTK6, PTMS, PTP4A1, PTP4A2, PTP4A3, PTPA, PTPN11, PTPN12, PTPN13, PTPN14, PTPN18, PTPN2, PTPN21, PTPN22, PTPN3, PTPN4, PTPN6, PTPN7, PTPN9, PTPRE
- PTPRM, PTPRR, PTS, PUM1, PUM2, PUM3, PURA, PURB, PURG, PUS1, PUS7L, PVALB, PWP1, PWP2, PWWP2B, PXMP4, PXN, PXT1, PYCARD, PYGB, PYGM, PYGO1, PYGO2, PYHIN1, QARS1, QDPR, QKI, R3HDM2, RAB11A, RAB11B, RAB11FIP1, RAB11FIP2, RAB11FIP3, RAB11FIP4, RAB11FIP5, RAB14, RAB17, RAB18, RAB1A, RAB1B, RAB21, RAB22A, RAB23, RAB24, RAB25, RAB26, RAB27A, RAB27B, RAB29, RAB2A
- RAB2B, RAB31, RAB33B, RAB35, RAB37, RAB39B, RAB3A, RAB3B, RAB3C, RAB3D, RAB3GAP2, RAB3IP, RAB40C, RAB43, RAB4A, RAB5A, RAB5B, RAB5C, RAB6A, RAB6B, RAB6C, RAB7B, RAB8A, RAB8B, RAB9A, RABEP1, RABEP2, RABEPK, RABGAP1, RABGGTA, RAC1, RAC2, RACGAP1, RACK1, RAD1, RAD17, RAD21, RAD23A, RAD23B, RAD50, RAD51, RAD51B, RAD51C, RAD51D, RAD52, RAD54B, RAD54L, RAD54L2, RAD9A, RAD9B
- RADIL, RAE1, RAF1, RAG1, RAI1, RAI14, RALA, RALB, RALBP1, RALGAPA1, RALGAPA2, RALGDS, RALGPS2, RAN, RANBP1, RANBP2, RANBP3, RANBP6, RANBP9, RANGAP1, RANGRF, RAP1A, RAP1B, RAP1GAP, RAP2B, RAPGEF1, RAPGEF3, RAPGEF4, RAPGEF5, RAPSN, RARA, RARB, RARG, RARS1, RASA1, RASA4, RASD2, RASGRF1, RASGRF2, RASGRP1, RASGRP2, RASGRP3, RASGRP4, RASIP1, RASL10A, RASSF1, RASSF9, RAVER1, RAVER2, RAX
- RAX2, RB1, RB1CC1, RBAK, RBBP4, RBBP5, RBBP6, RBBP7, RBBP8, RBCK1, RBFOX1, RBFOX2, RBL1, RBL2, RBM10, RBM11, RBM12, RBM14, RBM15, RBM17, RBM19, RBM22, RBM23, RBM27, RBM28, RBM3, RBM34, RBM39, RBM4, RBM48, RBMS1, RBMS2, RBMS3, RBMX, RBMXL2, RBMY1A1, RBMY1B, RBMY1C, RBMY1D, RBMY1E, RBMY1F, RBP1, RBP2, RBPJ, RBPJL, RBSN, RBX1, RC3H1, RC3H2, RCAN1
- RCBTB1, RCC1L, RCHY1, RCL1, RCOR1, RCOR3, RCVRN, RD3, RDH8, RDM1, RDX, REC8, RECQL, RECQL4, RECQL5, REL, RELB, REN, RENBP, RERE, RERG, REST, REV1, REV3L, REXO1, REXO2, REXO4, REXO5, RFC1, RFC2, RFC3, RFC5, RFK, RFNG, RFTN1, RFX1, RFX2, RFX3, RFX4, RFX5, RFX7, RFXANK, RFXAP, RGCC, RGL3, RGL4, RGN, RGS1, RGS10, RGS11
- RGS12, RGS14, RGS16, RGS20, RGS3, RGS4, RGS5, RGS6, RGS7, RGS8, RHEB, RHOA, RHOB, RHOBTB1, RHOBTB2, RHOC, RHOF, RHOG, RHOJ, RHOQ, RHOT1, RHOU, RHOXF2, RIC8A, RICTOR, RIDA, RIF1, RIGI, RILP, RIMS1, RIMS2, RIMS3, RIMS4, RIN1, RIN2, RIN3, RIOX2, RIPK1, RIPK2, RIPK3, RIPK4, RIPOR2, RIT1, RIT2, RLBP1, RLF, RLIM, RMDN3, RNASEH1, RNASEH2A
- RND2, RND3, RNF11, RNF111, RNF113A, RNF114, RNF115, RNF123, RNF13, RNF14, RNF141, RNF146, RNF180, RNF2, RNF20, RNF208, RNF216, RNF25, RNF32, RNF34, RNF38, RNF39, RNF4, RNF40, RNF6, RNF7, RNF8, RNH1, RNMT, RNPC3, RNPS1, RO60, ROCK1, ROGDI, ROR1, RORB, RORC, RP1, RP9, RPA1, RPA2, RPA3, RPAIN, RPE, RPF1, RPF2, RPGR, RPGRIP1, RPH3A, RPH3AL
- RPL10, RPL10A, RPL10L, RPL11, RPL12, RPL13, RPL14, RPL15, RPL17, RPL18, RPL22, RPL23A, RPL26, RPL27A, RPL28, RPL3, RPL31, RPL34, RPL36, RPL36A, RPL4, RPL7, RPL8, RPLP0, RPLP1, RPLP2, RPP14, RPP21, RPP25, RPP38, RPP40, RPRD1A, RPS14, RPS18, RPS19BP1, RPS23, RPS24, RPS27, RPS27A, RPS3, RPS3A, RPS4X, RPS6, RPS6KA1, RPS6KA3, RPS6KA4, RPS6KA5, RPS6KB1, RPS6KB2, RPS6KC1
- RPSA, RRAGA, RRAGB, RRAGC, RRAGD, RRAS2, RREB1, RRM1, RRM2, RRM2B, RRN3, RRP1, RRP15, RRP1B, RRP7A, RRP7BP, RRP8, RRP9, RRS1, RSAD2, RSC1A1, RSF1, RSL1D1, RSL24D1, RSPH1, RSPH6A, RTCA, RTEL1, RTKN, RTL6, RTN2, RTN4, RTN4IP1, RTRAF, RUFY1, RUNX1, RUNX1T1, RUNX2, RUNX3, RUSC1, RUVBL1, RUVBL2, RWDD3, RXRA, RXRB, RXRG, S100A1, S100A12, S100A13, S100A14
- S100A16, S100A2, S100A3, S100A6, S100A7, S100A8, S100B, S100P, S100PBP, SAC3D1, SACS, SAFB, SAFB2, SAG, SALL1, SALL2, SALL3, SALL4, SAMD12, SAMHD1, SAMSN1, SAP130, SAP18, SAR1A, SAR1B, SARG, SARS1, SART1, SART3, SASH1, SAT1, SATB1, SAV1, SBDS, SBF1, SBF2, SCAF11, SCAF4, SCAMP1, SCAND1, SCAND2P, SCAND3, SCAPER, SCEL, SCFD1, SCGN, SCIN, SCMH1, SCML1, SCML2
- SCNM1, SCNN1A, SCNN1B, SCNN1G, SCP2, SCRIB, SCRN1, SCRT1, SCYL2, SDAD1, SDCBP2, SDCCAG8, SDHA, SDHB, SDS, SEBOX, SEC13, SEC14L1, SEC14L2, SEC14L3, SEC14L4, SEC23A, SEC23B, SEC23IP, SEC24B, SEC24C, SEC24D, SEC31A, SECISBP2, SELENBP1, SEM1, SEMA6D, SENP1, SENP2, SENP3, SENP6, SENP7, SENP8, SEPTIN1, SEPTIN10, SEPTIN11, SEPTIN2, SEPTIN3, SEPTIN4, SEPTIN5, SEPTIN6, SEPTIN7, SEPTIN8, SERBP1, SERF2
- SERHL, SERPINA3, SERPINA5, SERPINB1, SERPINB10, SERPINB12, SERPINB2, SERPINB3, SERPINB4, SERPINB5, SERPINB6, SERPINB7, SERPINB8, SERTAD1, SERTAD2, SESN2, SET, SETBP1, SETD2, SETD7, SF1, SF3A1, SF3A2, SF3A3, SF3B1, SF3B2, SF3B3, SF3B5, SFMBT1, SFN, SFPQ, SFRP4, SFSWAP, SGIP1, SGK1, SGK3, SGTA, SH2D1B, SH2D2A, SH2D5, SH3BGRL3, SH3BP2, SH3BP5, SH3GL1, SH3GL2, SH3KBP1, SH3TC2, SHANK1, SHANK2, SHB
- SHC1, SHFL, SHMT1, SHOC2, SHOX, SHOX2, SHPK, SHPRH, SHROOM3, SIAH2, SIGIRR, SIM1, SIM2, SIN3A, SINHCAF, SIPA1, SIRT1, SIRT2, SIRT3, SIRT5, SIRT6, SIVA1, SIX1, SIX3, SIX4, SIX5, SIX6, SKAP1, SKAP2, SKI, SKIC2, SKOR1, SKP1, SKP2, SLA, SLA2, SLBP, SLC19A4P, SLC25A13, SLC25A16, SLC25A23, SLC25A24, SLC25A25, SLC25A29, SLC25A30, SLC25A37, SLC25A4, SLC25A47, SLC26A5, SLC2A4RG
- SLC30A6, SLC3A1, SLF1, SLFN11, SLFN13, SLIRP, SLK, SLTM, SLU7, SLX9, SMAD1, SMAD2, SMAD3, SMAD4, SMAD5, SMAD6, SMAD7, SMAD9, SMARCA1, SMARCA2, SMARCA5, SMARCAL1, SMARCB1, SMARCC1, SMARCC2, SMARCD1, SMARCD2, SMARCD3, SMARCE1, SMC1A, SMC1B, SMC3, SMC4, SMC5, SMC6, SMG1, SMG6, SMN1, SMOX, SMPX, SMU1, SMURF1, SMURF2, SMYD2, SNAI1, SNAI2, SNAP23, SNAP25, SNAP29, SNAP91
- SNAPC1, SNAPC2, SNAPC3, SNAPC5, SNAPIN, SNCAIP, SNCB, SND1, SNF8, SNPH, SNRK, SNRNP200, SNRNP25, SNRNP35, SNRNP40, SNRNP70, SNRPB, SNRPB2, SNRPC, SNRPD1, SNRPD2, SNRPD3, SNRPF, SNRPN, SNTA1, SNTB1, SNTB2, SNTG1, SNTG2, SNU13, SNUPN, SNURF, SNURFL, SNW1, SNX1, SNX10, SNX12, SNX15, SNX16, SNX17, SNX18, SNX2, SNX27, SNX29P2, SNX3, SNX4, SNX5, SNX6, SNX7, SNX9
- SOCS1, SOCS2, SOCS5, SOCS7, SOD1, SOD2, SOD3, SOHLH2, SON, SORBS1, SORBS2, SORBS3, SORD, SOS2, SOX10, SOX11, SOX12, SOX13, SOX14, SOX15, SOX17, SOX2, SOX21, SOX3, SOX30, SOX4, SOX5, SOX6, SOX7, SOX8, SOX9, SP1, SP110, SP140, SP140L, SP3, SP4, SP5, SP6, SP7, SP8, SPAG1, SPAG11A, SPAG16, SPAG5, SPAG6, SPAG9, SPATA2, SPATA31H1, SPATA6
- SPATA7, SPATC1, SPATC1L, SPATS2, SPATS2L, SPC24, SPCS2, SPDYA, SPECC1L, SPEF1, SPEF2, SPEN, SPG21, SPI1, SPIN1, SPIN2A, SPIN2B, SPIRE1, SPMAP2, SPMIP6, SPOP, SPOUT1, SPRR1A, SPRR1B, SPRR3, SPRR4, SPRTN, SPRY2, SPRY3, SPTA1, SPTBN1, SPTBN4, SPZ1, SQOR, SRC, SRCAP, SREBF2, SREK1, SREK1IP1, SRF, SRI, SRM, SRP14, SRP19, SRP68, SRP72, SRPK1, SRPK2, SRPRA, SRR
- SRRM1, SRRM2, SRSF1, SRSF10, SRSF11, SRSF12, SRSF4, SRSF5, SRSF6, SRSF7, SRSF8, SRSF9, SRY, SS18, SS18L1, SSBP1, SSBP2, SSBP3, SSBP4, SSH1, SSH2, SSH3, SSRP1, SSX1, SSX2, SSX2IP, SSX3, SSX5, SSX8P, ST13P4, ST18, ST6GAL1, ST6GALNAC4, ST8SIA4, STAG1, STAG2, STAM, STAM2, STAMBP, STAMBPL1, STAP2, STAR, STARD13, STARD5, STARD6, STAT1, STAT2, STAT3, STAT4, STAT5A
- STAT5B, STAT6, STAU1, STAU2, STIM2, STK11, STK16, STK17A, STK17B, STK24, STK26, STK3, STK32B, STK39, STK4, STMN1, STMN2, STMN4, STOML2, STON1, STON2, STRADA, STRADB, STRAP, STRBP, STRN3, STRN4, STUB1, STX1A, STXBP1, STXBP2, STXBP5, STXBP6, SUB1, SUDS3, SUFU, SUGP1, SUGT1, SULF1, SULF2, SULT1A1, SULT1A2, SULT1B1, SULT1C2, SULT1C3, SULT1E1, SULT2A1, SULT4A1, SUMO1, SUMO2
- SUMO4, SUN1, SUOX, SUPT16H, SUPT3H, SUPT4H1, SUPT5H, SURF6, SUV39H1, SUV39H2, SUZ12, SVEP1, SVIL, SWAP70, SYCP1, SYCP2, SYCP3, SYF2, SYK, SYMPK, SYN1, SYN2, SYN3, SYNCRIP, SYNE1, SYNE2, SYNGAP1, SYNJ1, SYNJ2, SYNM, SYNPO, SYNPO2, SYNRG, SYT16, SYT3, SYTL2, SYTL5, TAB1, TAB2, TACC1, TACC2, TACC3, TADA1, TADA2A, TADA2B, TADA3, TAF1, TAF10, TAF11, TAF12
- TAF13, TAF15, TAF1A, TAF1C, TAF2, TAF4, TAF5, TAF5L, TAF6, TAF7, TAF8, TAF9, TAGLN3, TAL1, TAL2, TANC1, TANK, TAOK2, TARBP2, TARDBP, TARS1, TASP1, TATDN2, TAX1BP1, TAX1BP3, TBC1D1, TBC1D2B, TBC1D3, TBCA, TBCB, TBCE, TBL1XR1, TBL1Y, TBL3, TBPL1, TBPL2, TBR1, TBRG1, TBRG4, TBX1, TBX15, TBX20, TBX3, TBX5, TBX6, TBXT, TC2N, TCAIM, TCAP, TCEA1
- TCEA2, TCEA3, TCEAL1, TCEAL5, TCF12, TCF15, TCF19, TCF20, TCF21, TCF23, TCF3, TCF4, TCF7, TCF7L2, TCFL5, TCL1A, TCL1B, TCOF1, TCP1, TCP10L, TDG, TDP1, TDP2, TDRD3, TDRD7, TEAD1, TEAD3, TEAD4, TEC, TEF, TEKT1, TEKT5, TELO2, TEN1, TENM3, TEP1, TERF1, TERF2, TERF2IP, TERT, TES, TESK1, TESK2, TESMIN, TET1, TEX35, TF, TFAP2A, TFAP2B, TFAP2C
- TFB1M, TFB2M, TFDP1, TFDP2, TFDP3, TFEC, TFF3, TFG, TFIP11, TGFB1I1, TGIF1, TGIF2, TGIF2LX, TGIF2LY, TGM1, TGM2, TGM3, TGM4, TGM5, TGS1, TH, THAP1, THAP10, THAP12, THAP2, THAP5, THAP6, THAP7, THAP9, THEM4, THG1L, THOC1, THOC2, THOC3, THOC5, THOP1, THRA, THRAP3, THRB, THRSP, THTPA, THY1, THYN1, TIA1, TIAL1, TIAM1, TIFA, TIGAR, TIGD6, TIMELESS
- TIMM10B, TIMM13, TIMM44, TIMM8A, TIMM9, TIMP2, TINF2, TIPARP, TIPIN, TIRAP, TJAP1, TJP1, TJP2, TJP3, TK2, TKT, TKTL1, TKTL2, TLE1, TLE3, TLE4, TLE5, TLE6, TLK2, TLR2, TLX1, TLX2, TMA16, TMEM143, TMF1, TMLHE, TMOD1, TMOD2, TMOD3, TMPO, TMPRSS3, TMPRSS9, TMSB15A, TMSB15B, TMSB4X, TMSB4Y, TNF, TNFAIP2, TNFAIP3, TNFRSF10B, TNFRSF11B, TNFSF11, TNFSF14, TNIK, TNIP2
- TNK1, TNK2, TNKS, TNNC2, TNNI1, TNNI2, TNNT1, TNNT2, TNNT3, TNP2, TNPO1, TNPO2, TNPO3, TNR, TNRC6A, TNS1, TNXB, TOB1, TOB2, TOE1, TOLLIP, TOM1, TOM1L1, TOMM34, TOMM40, TOMM40L, TOMM7, TOP1, TOP1MT, TOP2A, TOP2B, TOP3A, TOP6BL, TOPBP1, TOPORS, TOX, TOX3, TOX4, TP53, TP53BP1, TP53BP2, TP53I3, TP53INP1, TP53INP2, TP53RK, TP53TG3E, TP73, TPGS1, TPI1, TPM1
- TPM2, TPM3, TPM4, TPMT, TPP1, TPP2, TPPP, TPR, TPRKB, TPT1, TPTE2, TPX2, TRA2A, TRADD, TRAF3, TRAF3IP2, TRAF4, TRAF6, TRAF7, TRAIP, TRAK1, TRAP1, TRAPPC1, TRAPPC10, TRAPPC11, TRAPPC14, TRAPPC2, TRAPPC2B, TRAPPC4, TRAPPC6B, TRAPPC8, TRDMT1, TRERF1, TREX2, TRIB1, TRIB3, TRIM10, TRIM13, TRIM14, TRIM16, TRIM21, TRIM22, TRIM23, TRIM24, TRIM25, TRIM27, TRIM3, TRIM31, TRIM32, TRIM33
- TRIM35, TRIM36, TRIM37, TRIM38, TRIM40, TRIM41, TRIM42, TRIM44, TRIM46, TRIM48, TRIM5, TRIM50, TRIM54, TRIM55, TRIM56, TRIM6, TRIM62, TRIM68, TRIM69, TRIM7, TRIM73, TRIM74, TRIM8, TRIM9, TRIO, TRIOBP, TRIP12, TRIP13, TRIP4, TRIP6, TRIT1, TRMT1, TRMT1L, TRMU, TRNT1, TRO, TRPC4, TRPC4AP, TRPM1, TRPM2, TRPM3, TRPM6, TRPM7, TRPS1, TSC2, TSC22D1, TSC22D3, TSEN2, TSFM, TSG101
- TSHR, TSHZ1, TSHZ3, TSLP, TSN, TSNAX, TSNAXIP1, TSPO, TSPY1, TSPYL1, TSPYL2, TSR1, TST, TSTD1, TTC23L, TTC8, TTF1, TTF2, TTLL13, TTLL5, TTPA, TUB, TUBA1B, TUBA3C, TUBA4A, TUBA8, TUBB1, TUBB2A, TUBB3, TUBB4B, TUBD1, TUBE1, TUBG1, TUBGCP2, TUBGCP4, TUBGCP5, TUBGCP6, TUFM, TUFT1, TULP1, TULP3, TULP4, TUT4, TUT7, TWF1, TWF2, TWIST1, TWNK, TWSG1, TXLNA
- TXLNB, TXN, TXN2, TXNDC17, TXNDC2, TXNDC5, TXNIP, TXNL1, TXNL4A, TYK2, TYMP, TYMS, U2AF1, U2AF2, UACA, UBA1, UBA3, UBA5, UBA52, UBA6, UBA7, UBAP1, UBASH3A, UBB, UBC, UBD, UBE2A, UBE2B, UBE2C, UBE2D1, UBE2D2, UBE2D3, UBE2E1, UBE2E3, UBE2G1, UBE2G2, UBE2H, UBE2I, UBE2K, UBE2L3, UBE2N, UBE2U, UBE2V1, UBE2V2, UBE3A, UBL3, UBL4A, UBL5, UBN1, UBOX5
- UBP1, UBQLN1, UBQLN2, UBR4, UBR5, UBTF, UBXN11, UCK2, UCP1, UCP2, UCP3, UFD1, UGP2, UHMK1, UHRF1, UHRF2, ULK1, ULK2, UMPS, UNC119, UNCX, UNG, UNKL, UPB1, UPF1, UPF2, UPF3A, UPF3B, UPP1, UQCC1, UQCRC2, UQCRFS1, URB1, URB2, URGCP, URI1, USE1, USF1, USF2, USF3, USH1C, USH1G, USO1, USP1, USP11, USP12, USP16, USP18, USP20, USP24
- USP25, USP33, USP37, USP39, USP4, USP44, USP48, USP49, USP6, USP6NL, USP7, UTP11, UTP14C, UTP15, UTP18, UTP25, UTP3, UTP4, UTP6, UTS2, UXT, VAMP7, VASP, VAV1, VAV2, VAV3, VAX1, VBP1, VCL, VCP, VCPIP1, VCX2, VCX3A, VCY1B, VDAC1, VDAC2, VDAC3, VDR, VEGFB, VEGFC, VEZF1, VGLL4, VHL, VIL1, VILL, VIM, VMAC, VMO1, VPS11, VPS13B
- VPS13D, VPS16, VPS18, VPS26A, VPS28, VPS29, VPS33A, VPS35, VPS36, VPS37A, VPS37C, VPS39, VPS41, VPS45, VPS4B, VPS52, VPS54, VPS72, VRK1, VRK2, VRK3, VRTN, VSNL1, VSX1, VSX2, VWA1, VWA5B2, WAC, WAPL, WARS1, WARS2, WAS, WASF1, WASF2, WASF3, WASL, WBP11, WBP4, WDCP, WDFY3, WDHD1, WDR1, WDR12, WDR18, WDR24, WDR3, WDR33, WDR36, WDR37, WDR44
- WDR48, WDR5, WDR55, WDR7, WDR74, WDR77, WDR89, WDR91, WEE1, WHR1, WHRN, WIPF1, WIPF2, WIPI2, WIZ, WNK1, WNK4, WNT16, WNT2B, WRN, WRNIP1, WSB1, WT1, WTAP, WWOX, WWTR1, XAB2, XAF1, XAGE1B, XBP1, XDH, XIAP, XIRP1, XPC, XPNPEP1, XPNPEP3, XPO1, XPO4, XPO5, XPO6, XPO7, XPOT, XRCC1, XRCC3, XRCC4, XRCC5, XRCC6, XRN2, XRRA1, XYLT1
- YAF2, YAP1, YARS1, YARS2, YBX2, YBX3, YES1, YKT6, YLPM1, YPEL1, YPEL2, YTHDC1, YTHDF3, YWHAB, YWHAE, YWHAG, YWHAH, YWHAQ, YWHAZ, YY1, YY1AP1, YY2, ZAP70, ZAR1, ZBED1, ZBED2, ZBED4, ZBTB1, ZBTB10, ZBTB14, ZBTB16, ZBTB17, ZBTB18, ZBTB20, ZBTB21, ZBTB24, ZBTB25, ZBTB26, ZBTB38, ZBTB39, ZBTB4, ZBTB40, ZBTB43, ZBTB49, ZBTB5, ZBTB7A, ZBTB7B, ZBTB9, ZC3H13, ZC3H14
- ZC3H7A, ZC3H7B, ZC3H8, ZC3HAV1, ZC3HC1, ZCCHC14, ZCCHC17, ZCCHC2, ZCCHC4, ZCCHC7, ZCRB1, ZCWPW1, ZEB2, ZFAND3, ZFAND5, ZFAND6, ZFAT, ZFHX2, ZFHX3, ZFHX4, ZFP14, ZFP3, ZFP30, ZFP36, ZFP36L1, ZFP36L2, ZFP37, ZFP41, ZFP64, ZFP69, ZFP82, ZFP91, ZFR, ZFX, ZFY, ZFYVE1, ZFYVE16, ZFYVE26, ZFYVE28, ZFYVE9, ZGPAT, ZHX1, ZHX2, ZHX3, ZIC1, ZIC2, ZIC3, ZIC4, ZIC5, ZKSCAN2
- ZKSCAN3, ZKSCAN5, ZKSCAN7, ZKSCAN8, ZMAT1, ZMAT2, ZMAT3, ZMAT4, ZMIZ1, ZMIZ2, ZMYM2, ZMYM3, ZMYM4, ZMYM5, ZMYM6, ZMYND10, ZMYND11, ZMYND12, ZMYND8, ZNF106, ZNF112, ZNF12, ZNF121, ZNF124, ZNF131, ZNF132, ZNF134, ZNF136, ZNF138, ZNF14, ZNF140, ZNF141, ZNF142, ZNF146, ZNF148, ZNF155, ZNF157, ZNF16, ZNF160, ZNF165, ZNF174, ZNF177, ZNF182, ZNF189, ZNF19, ZNF195, ZNF197, ZNF2, ZNF200, ZNF202
- ZNF205, ZNF207, ZNF208, ZNF211, ZNF212, ZNF213, ZNF215, ZNF217, ZNF219, ZNF226, ZNF232, ZNF233, ZNF235, ZNF236, ZNF239, ZNF24, ZNF248, ZNF25, ZNF253, ZNF256, ZNF26, ZNF260, ZNF263, ZNF264, ZNF266, ZNF267, ZNF273, ZNF274, ZNF276, ZNF277, ZNF280A, ZNF280B, ZNF280D, ZNF282, ZNF285, ZNF300, ZNF311, ZNF317, ZNF318, ZNF319, ZNF32, ZNF320, ZNF324B, ZNF326, ZNF329, ZNF334, ZNF335, ZNF337, ZNF33A, ZNF34
- ZNF341, ZNF343, ZNF346, ZNF35, ZNF350, ZNF354A, ZNF354B, ZNF358, ZNF362, ZNF367, ZNF37A, ZNF382, ZNF384, ZNF385D, ZNF394, ZNF395, ZNF396, ZNF398, ZNF407, ZNF41, ZNF410, ZNF414, ZNF419, ZNF423, ZNF426, ZNF43, ZNF432, ZNF44, ZNF445, ZNF451, ZNF468, ZNF471, ZNF473, ZNF479, ZNF483, ZNF484, ZNF491, ZNF496, ZNF500, ZNF501, ZNF506, ZNF512, ZNF512B, ZNF518B, ZNF519, ZNF521, ZNF524, ZNF526, ZNF527, ZNF528
- ZNF532, ZNF536, ZNF543, ZNF547, ZNF549, ZNF550, ZNF552, ZNF554, ZNF557, ZNF558, ZNF559, ZNF560, ZNF561, ZNF562, ZNF565, ZNF566, ZNF567, ZNF571, ZNF572, ZNF576, ZNF585A, ZNF592, ZNF594, ZNF595, ZNF596, ZNF606, ZNF614, ZNF616, ZNF620, ZNF621, ZNF622, ZNF644, ZNF646, ZNF648, ZNF649, ZNF652, ZNF654, ZNF660, ZNF662, ZNF664, ZNF668, ZNF669, ZNF680, ZNF682, ZNF684, ZNF688, ZNF697, ZNF70, ZNF706, ZNF709
- ZNF711, ZNF713, ZNF721, ZNF74, ZNF740, ZNF747, ZNF75A, ZNF75D, ZNF763, ZNF764, ZNF768, ZNF77, ZNF771, ZNF772, ZNF780A, ZNF781, ZNF785, ZNF786, ZNF787, ZNF79, ZNF792, ZNF793, ZNF8, ZNF804B, ZNF81, ZNF816, ZNF818P, ZNF835, ZNF853, ZNF92, ZNF93, ZNFX1, ZNHIT3, ZNRF1, ZNRF2, ZPR1, ZRANB1, ZRANB2, ZRANB3, ZRSR2, ZRSR2P1, ZSCAN10, ZSCAN16, ZSCAN2, ZSCAN20, ZSCAN21, ZSCAN22, ZSCAN26, ZSCAN29, ZSCAN32
- ZSWIM2, ZSWIM3, ZW10, ZWINT, ZXDA, ZXDB